Compound: Sodium iodate
KEGG compound C18366

[Properties]
- Formula: NaIO3
- Exact mass: 197.8790
- Mol weight: 197.89

[Cross-references]
- CAS: 7681-55-2
- PubChem: 124489040
